Ortholog: RNA-binding protein 23/39
KEGG ortholog K13091
Symbol: RBM23_39

Functional classification
* KEGG Orthology (KO) > Brite Hierarchies > Protein families: genetic information processing > Spliceosome
* Spliceosome > Common components > Common spliceosomal components > General mRNP proteins

Genes in model organisms
* Homo sapiens (human): RBM23, RBM39
* Mus musculus (house mouse): Rbm39
* Drosophila melanogaster (fruit fly): Caper
* Caenorhabditis elegans (nematode): rbm-39
* Arabidopsis thaliana (thale cress): AT2G16940, AT5G09880
* Rattus norvegicus (rat): Rbm39
* Danio rerio (zebrafish): rbm39a, rbm39b
* Schizosaccharomyces pombe (fission yeast): rsd1
* Oryza sativa japonica (Japanese rice): 9269341, 9270364

References
* Jung DJ et al. Molecular cloning and characterization of CAPER, a novel coactivator of activating protein-1 and estrogen receptors. J Biol Chem 277:1229-34 (2002) doi:10.1074/jbc.M110417200
